Pathway figure: PIM1 destabilization activates a p53-dependent response to ribosomal stress in cancer cells
Paper: PIM1 destabilization activates a p53-dependent response to ribosomal stress in cancer cells. Vinay Sagar, et al. Oncotarget. 2016 Apr 26;7(17):23837-23849. PMC5029667, Figure 7
Candidate Homo sapiens genes, from OCR of the figure and alias matching: PIM1, MDM4, MDM2

Caption: Ribosomal stress, due to RP depletion, induces a decrease of PIM1 level that inhibits phosphorylation of AKT on Ser473; the consequent AKT inactivation causes a dephosphorylation of MDM2, inhibiting its nuclear import and ubiquitin ligase activity. This generates a stabilization of p53 that, through the feedback loop, induces an increase of total MDM2 level. The high level of MDM2 causes degradation of MDM4 which produces a further stabilization of p53. The final outcome of this signaling pathway is a p53-dependent cell growth inhibition.
